One lipid class (a kind of Globoside NORint), from SwissLipids.
SMILES: [C@H]([C@@H]([C@@H](CCCCCCCCCCCCCC)O)O)(NC(=O)*)CO[C@@H]1O[C@@H]([C@@H](O[C@@H]2O[C@@H]([C@H](O[C@@H]3[C@@H]([C@@H](O[C@H]4[C@@H]([C@H]([C@@H](O[C@@H]5[C@@H]([C@@H](O[C@H]6[C@@H]([C@H]([C@@H](O)[C@H](O6)CO)O)NC(C)=O)[C@H]([C@@H](CO)O5)O)O)[C@H](O4)CO)O)NC(C)=O)[C@H]([C@@H](CO)O3)O)O)[C@@H]([C@H]2O)O)CO)[C@@H]([C@H]1O)O)CO

Together, these records describe Globoside NORint (t18:0).